Irr regulon
Agrobacterium tumefaciens str. C58 (Cereon), RegPrecise 3

Biological process: Iron homeostasis
Effector: Heme
Regulator family: FUR
Regulator locus tag: Atu0153
Regulog: Irr - Rhizobiales
Regulator type: Transcription factor
Regulation mode: repressor
Size: 27 genes in 12 operons
Method: comparative genomics reconstruction; positions are relative to the first gene's start codon

Regulated operons:
Operon fatB-fatD-fatC-fatE
  Site: AATTCAGAACCGTTCTAAAAC at -130 (score 5.3)
  fatB (Atu2473): iron siderophore ABC transporter, periplasmic protein
  fatD (Atu2474): iron siderophore ABC transporter, permease protein
  fatC (Atu2475): iron siderophore ABC transporter, permease protein
  fatE (Atu2476): iron siderophore ABC transporter, ATPase protein
Operon sufS2-sufB-sufC-sufD-sufS1-PF01883-sufA
  Site: AGTTTAGAATAATTCGAAACT at -125 (score 6.6)
  sufS2 (Atu1825): Cysteine desulfurase (EC 2.8.1.7)
  sufB (Atu1824): ABC transporter involved in Fe-S cluster assembly, permease protein
  sufC (Atu1823): ABC transporter involved in Fe-S cluster assembly, ATP-binding protein
  sufD (Atu1822): ABC transporter involved in Fe-S cluster assembly, permease protein
  sufS1 (Atu1821): Cysteine desulfurase (EC 2.8.1.7), SufS subfamily
  PF01883 (Atu1820): PaaD-like protein (DUF59) involved in Fe-S cluster assembly
  sufA (Atu1819): Iron binding protein SufA for iron-sulfur cluster assembly
Operon mbfA
  Sites: TTGTTAGAATTATTCTAAAAC at -79 (score 5.4); TATTTAGAATTATTCTAAAAA at -32 (score 6.2)
  mbfA (Atu0251): membrane-bound ferritin
Operon iprA
  Site: TGTTTCAAAGCATTCTAAACT at -107 (score 5.5)
  iprA (Atu0288): Iron-regulated protein A precursor
Operon rirA
  Site: TTTCTGGAATTGTTCTAAACT at -66 (score 5.7)
  rirA (Atu0201): Iron-responsive transcriptional regulator RirA, Rrf2 family
Operon hemA
  Site: TTATTGGAATGGTTCAAAACA at -117 (score 5.2)
  hemA (Atu2613): 5-aminolevulinate synthase (EC 2.3.1.37)
Operon fbpA
  Site: AGTTTAGAACAATTCCAGAAA at -113 (score 5.7)
  fbpA (Atu0202): Ferric iron ABC transporter, periplasmic protein
Operon fhuA-fhuD-fhuB-fhuC
  Site: AGATTTGAATAATTCCAAGCT at -168 (score 5.6)
  fhuA (Atu4022): Ferric hydroxamate outer membrane receptor FhuA
  fhuD (Atu4023): Ferric hydroxamate ABC transporter (TC 3.A.1.14.3), periplasmic substrate binding protein FhuD
  fhuB (Atu4024): Ferric hydroxamate ABC transporter (TC 3.A.1.14.3), permease component FhuB
  fhuC (Atu4025): Ferric hydroxamate ABC transporter (TC 3.A.1.14.3), ATP-binding protein FhuC
Operon irp6A-irp6A-irp6B-irp6C
  Site: AGTTAAGAATGGCTCTAAAAC at -89 (score 5.1)
  irp6A (Atu3391): Iron ABC transporter periplasmic protein
  irp6A (Atu3390): Iron ABC transporter periplasmic protein
  irp6B (Atu3389): Iron ABC transporter permease component
  irp6C (Atu3388): Iron ABC transporter, ATP-binding protein
Operon irgA
  Site: AATTTAGAACTGTTCGAAAAC at -92 (score 5.7)
  irgA (Atu3916): iron-regulated outer membrane receptor irgA
Operon fdx
  Site: TGTTTAGAACAATTCTCAGAT at -39 (score 5.4)
  fdx (Atu1350): Ferredoxin, 2Fe-2S
Operon fssA
  Site: TTTTTGGAAGAATTCTAAATT at -56 (score 5.7)
  fssA (Atu0351): putative nifU-like iron-sulphur cluster scaffold protein
